Rhizocticin A (cpd17930) in ModelSEED biochemistry

formula C11H22N5O6P, charge 0; SMILES NC(=[NH2+])NCCC[C@H]([NH3+])C(=O)N[C@@H](/C=C\CP(=O)([O-])O)C(=O)[O-]; InChIKey BLNRPHBKOMCMBX-ABXVWLFBSA-N

Synonyms: L-arginyl-2-amino-5-phosphono-3-cis-pentenoate; L-arginyl-2-amino-5-phosphono-3-cis-pentenoic acid; Arg-APPA

KEGG C17944; MetaCyc CPD-16791

Formed in:
- ATP + L-Arginine + 2-amino-5-phosphono-3-pentenoate <=> ADP + Phosphate + H+ + Rhizocticin A (rxn45184)
Consumed in:
- Rhizocticin A => Phosphonoacetaldehyde (rxn15839)
- ATP + L-Valine + Rhizocticin A <=> ADP + Phosphate + H+ + L-Val-L-Arg-APPA (rxn47505)